Reaction: 13-Deoxydaunorubicin <-> 13-Dihydrodaunorubicin (SABIO-RK)
Pathways: Biosynthesis of secondary metabolites; Biosynthesis of type II polyketide products
KEGG Reaction: R06688